Sulfobromophthalein
Canis lupus familiaris, Comparative Toxicogenomics Database, MeSH D013448

Sulfobromophthalein results in decreased activity of protein:
- DHRS4 (PMID 17827741)

Interactions in context:
- SLCO1B3 protein results in increased transport of Sulfobromophthalein (PMID 20079461)
